G5E874
Organism: Mus musculus

Receptors in cell-cell communication lists:
A2A864: listed by OmniPath ligrecextra; stimulation; PMID 16413178, 8143784, 12867433, 10842354
A2APM2: listed by OmniPath ligrecextra; stimulation
Cd151 (CD151 antigen): listed by OmniPath ligrecextra; PMID 32196115
Col17a1 (Collagen alpha-1(XVII) chain): listed by OmniPath ligrecextra; PMID 32196115
Dag1 (Dystroglycan 1): listed by OmniPath ligrecextra; stimulation
Itga2 (Integrin alpha-2): listed by OmniPath ligrecextra; stimulation; PMID 32196115
Itga3 (Integrin alpha-3): listed by OmniPath ligrecextra; stimulation; PMID 10842354, 16413178
Itga6 (Integrin alpha-6): listed by OmniPath ligrecextra; stimulation; PMID 16413178, 8143784, 10842354
Itgb1 (Integrin beta-1): listed by OmniPath ligrecextra; stimulation; PMID 10842354, 16413178
Sv2a (Synaptic vesicle glycoprotein 2A): listed by OmniPath ligrecextra; stimulation
Sv2b (Synaptic vesicle glycoprotein 2B): listed by OmniPath ligrecextra; stimulation
Sv2c (Synaptic vesicle glycoprotein 2C): listed by OmniPath ligrecextra; stimulation